CGS 9343B
Rattus norvegicus, Comparative Toxicogenomics Database, MeSH C052087

Effects on cell and tissue processes:
- CGS 9343B results in decreased P-type calcium transporter activity, in Synaptosomes (PMID 9826030)
